guanine and guanosine salvage I

Source: MetaCyc pathway diagram

Processes:
1. guanosine + phosphate <=> guanine + α-D-ribose-1-phosphate
   catalysed by: PpnP; PNP; guanosine phosphorylase (inhibited by p-chloromercuribenzoate); DeoD; guanosine phosphorylase; XapA
2. PRPP + guanine <=> diphosphate + GMP
   catalysed by: YDR399W; hypoxanthine-guanine phosphoribosyltransferase; adenine-guanine phosphoribosyltransferase; hypoxanthine (guanine) phosphoribosyltransferase; Gpt (inhibited by GMP, thioguanine); Hpt

Identifier: PWY-6620
